MNXR154986: Excretion of 3-Hydroxy Trans5,8Tetradecadienoyl Carnitine

Reaction: 3-Hydroxy Trans5,8Tetradecadienoyl Carnitine [side 1] = 3-Hydroxy Trans5,8Tetradecadienoyl Carnitine [side 2]
Mass and charge balanced. Transport between compartments.
Compounds:
- 3-Hydroxy Trans5,8Tetradecadienoyl Carnitine (MNXM1091939; biggM:3ttetddcoacrn)

The same reaction in each source database:
- BiGG C142OHe (Excretion of 3-Hydroxy Trans5,8Tetradecadienoyl Carnitine): 3-Hydroxy Trans5,8Tetradecadienoyl Carnitine [extracellular] = 3-Hydroxy Trans5,8Tetradecadienoyl Carnitine [cytosol]
- BiGG EX_3ttetddcoacrn_e (Exchange of 3-Hydroxy Trans5, 8Tetradecadienoyl Carnitine): 3-Hydroxy Trans5,8Tetradecadienoyl Carnitine [model boundary] = 3-Hydroxy Trans5,8Tetradecadienoyl Carnitine [extracellular]
